Reaction: H2O + 2-Aminobenzoyl-KRRFSKQ-N-(2,4-dinitrophenyl)ethylenediamine <-> 2-Aminobenzoyl-KRR + FSKQ-N-(2,4-dinitrophenyl)ethylenediamine (SABIO-RK)

Trypanosoma cruzi: cruzipain (EC 3.4.22.51).
  - H2O + 2-Aminobenzoyl-KRRFSKQ-N-(2,4-dinitrophenyl)ethylenediamine => FSKQ-N-(2,4-dinitrophenyl)ethylenediamine + 2-Aminobenzoyl-KRR; rate law Michaelis-Menten; recombinant; pH 6.5, 30 °C; kcat/Km(2-Aminobenzoyl-KRRFSKQ-N-(2,4-dinitrophenyl)ethylenediamine) 2.406e+06 M^-1 s^-1, kcat 7.7 s^-1, Km(2-Aminobenzoyl-KRRFSKQ-N-(2,4-dinitrophenyl)ethylenediamine) 3.2e-06 M